Relations of Homo sapiens CEP57L1 in Comparative Toxicogenomics Database, through Pathway Commons
This database curates links between chemicals and genes. Its gene-to-gene pairs are inferred by rule, often only because both genes are linked to the same chemical, so the cited papers may not show a direct effect.

CEP57L1 has its expression controlled by NOG [PMID 27188386].
CEP57L1 is affected by aflatoxin B1 [PMID 30157460]; all-trans-retinoic acid [PMID 23724009, 33167477]; calcitriol [PMID 21592394]; coumestrol [PMID 19167446]; cyclosporin A [PMID 27989131]; dicrotophos [PMID 28302478]; dorsomorphin [PMID 27188386]; doxorubicin [PMID 29803840]; ethyl methanesulfonate [PMID 23649840]; gallic acid [PMID 34408198]; leflunomide [PMID 28988120]; methyl methanesulfonate [PMID 23649840]; methylmercury chloride [PMID 28001369]; phenylmercury acetate [PMID 26272509, 27188386]; sunitinib [PMID 31533062]; testosterone [PMID 21592394]; urethane [PMID 28818685]; valproic acid [PMID 29154799]; vorinostat [PMID 27188386].